CD3E: innate immunity interactions
Curated in InnateDB. Organism: Homo sapiens.

- LGALS1 interacts with CD3E (physical association). pull down, T cell, T-lymphocyte cell line, PMID 10642604
- SNTA1 physically interacts with CD3E (physical interaction). peptide array, PMID 15123239; unspecified method, PMID 15123239